SNX4 (sorting nexin 4)
Signalling relations curated in SPIKE. Organism: Homo sapiens.

Interacts with: PDGFRA (IP) [PMID 16189514]; CFTR (Y2H) [PMID 17145710]; BIN1 (IP) [PMID 12668730]; AGK (IP) [PMID 16169070]